AFG3L2: innate immunity interactions
Curated in InnateDB. Organism: Homo sapiens.

RNF2 (RING1B) physically associates with AFG3L2 (physical association). anti bait coimmunoprecipitation, epithelial cell, prostate gland, PMID 24457600
SUZ12 physically associates with AFG3L2 (physical association). anti bait coimmunoprecipitation, epithelial cell, prostate gland, PMID 24457600